Kinetic measurements of one enzymatic reaction
Aminobacter aminovorans: FMN reductase (NADH) (EC 1.14.14.10 1.5.1.42), ntaA (P54989), ntaB (P54990), ntaA (P54989). Source: Purification and characterization of a two-component monooxygenase that hydroxylates nitrilotriacetate from Chelatobacter strain ATCC 29600 (PMID 1735711).
  - forward direction; cofactor Riboflavin-5-phosphate, Mg2+; rate law Michaelis-Menten; pH 7.8, 25 °C; concentration(Riboflavin-5-phosphate) 1e-05 M, concentration(Nitrilotriacetic acid) 0 to 0.002 M, Km(Nitrilotriacetic acid) 0.0005 ± 0.00015 M, concentration(NADH) 0.005 M, concentration(Mg2+) 0.002 M
  - forward direction; cofactor Mg2+, Riboflavin-5-phosphate; rate law Michaelis-Menten; pH 7.8, 25 °C; concentration(Nitrilotriacetic acid) 0.002 M, concentration(Riboflavin-5-phosphate) 1e-05 M, concentration(NADH) 0 to 0.005 M, Km(NADH) 0.00035 ± 0.00012 M, concentration(Mg2+) 0.002 M
  - forward direction; cofactor Mg2+, Riboflavin-5-phosphate; rate law Michaelis-Menten; pH 7.8, 25 °C; concentration(NADH) 0.005 M, concentration(Nitrilotriacetic acid) 0.002 M, Km(Riboflavin-5-phosphate) 1.3e-06 ± 2e-07 M, concentration(Mg2+) 0.002 M, concentration(Riboflavin-5-phosphate) 0 to 1e-05 M

Reaction: NADH + H+ + O2 + Nitrilotriacetic acid <-> NAD+ + H2O + Glyoxylate + Iminodiacetate (SABIO-RK)